DENND1C: innate immunity interactions
Curated in InnateDB. Organism: Homo sapiens.

- DENND1C interacts with ELAVL1 (physical association; DENND1C rna). anti bait coimmunoprecipitation, epithelial cell, cervical cancer cell line, PMID 19322201